Type: synthetic organic

Targets:
1. D2 receptor [DRD2] (antagonist, selective; pKi 6.8; human; PMID 24666157)
2. Kv7.3 [KCNQ3] (activator, activation; pEC50 5.7; human; PMID 40702669)

Ligand: JNJ-37822681